Reaction catalysed:
- progesterone + NADPH + O2 + H(+) = testosterone acetate + NADP(+) + H2O
- androst-4-ene-3,17-dione + NADPH + O2 + H(+) = testololactone + NADP(+) + H2O
- 17alpha-hydroxyprogesterone + NADPH + O2 = androst-4-ene-3,17-dione + acetate + NADP(+) + H2O
Rhea reactions: progesterone + NADPH + O2 + H(+) = testosterone acetate + NADP(+) + H2O (RHEA:11700); androst-4-ene-3,17-dione + NADPH + O2 + H(+) = testololactone + NADP(+) + H2O (RHEA:19561); 17alpha-hydroxyprogesterone + NADPH + O2 = androst-4-ene-3,17-dione + acetate + NADP(+) + H2O (RHEA:21628)

This is EC 1.14.13.54, ketosteroid monooxygenase.
Other names: steroid-ketone monooxygenase
Class: Oxidoreductases (EC 1.-.-.-) > Acting on paired donors, with incorporation or reduction of molecular oxygen. The oxygen incorporated need not be derived from O2 (EC 1.14.-.-) > With NADH or NADPH as one donor, and incorporation of one atom of oxygen (EC 1.14.13.-)
Comments:
- A single enzyme catalyzing three types of monooxygenase (Baeyer-Villiger oxidation) reactions.
